Ubiquinone biosynthesis in Pseudomonas putida (Arthrobacter siderocapsulatus)

Class: Cofactor biosynthesis

Member: Probable chorismate pyruvate-lyase, gene ubiC, UniProt Q9FD32, EC 4.1.3.40
  chorismate = 4-hydroxybenzoate + pyruvate [RHEA:16505]
  Location: Cytoplasm
  Evidence for the pathway: by sequence model
Member: Ubiquinone/menaquinone biosynthesis C-methyltransferase UbiE, gene ubiE, UniProt Q9Z439, EC 2.1.1.163, 2.1.1.201
  a 2-demethylmenaquinol + S-adenosyl-L-methionine = a menaquinol + S-adenosyl-L-homocysteine + H(+) [RHEA:42640]
  a 2-methoxy-6-(all-trans-polyprenyl)benzene-1,4-diol + S-adenosyl-L-methionine = a 5-methoxy-2-methyl-3-(all-trans-polyprenyl)benzene-1,4-diol + S-adenosyl-L-homocysteine + H(+) [RHEA:28286]
  Function: Methyltransferase required for the conversion of demethylmenaquinol (DMKH2) to menaquinol (MKH2) and the conversion of 2-polyprenyl-6-methoxy-1,4-benzoquinol (DDMQH2) to 2-polyprenyl-3-methyl-6-methoxy-1,4-benzoquinol (DMQH2).
  Evidence for the pathway: by sequence model
